A glycan

[Properties]
  Mass: 1114
  Composition: (Gal)3 (GlcNAc)3

The glycan described above: (Gal)3 (GlcNAc)3
KEGG glycan G06056

[Cross-references]
  CCSD
  GlyTouCan: G16156ZE
  JCGGDB: JCGG-STR012138
